MIR10A (microRNA 10a)
Signalling relations curated in SPIKE. Organism: Homo sapiens.

- Downstream: MIR10A inhibits (-) HOXA1. activity assay [Garzon 2006, PMID 16549775]
- Downstream: MIR10A inhibits (-) USF2. Luciferase activity assay [Agirre 2008, PMID 19074828]
- Downstream: MIR10A activates (+) RPL11 by transcription regulation. A rare case in which microRNA promotes and not inhibits the transcription of a gene. [Lempiainen 2009, PMID 19796927]